Curated chemical-gene interactions, Comparative Toxicogenomics Database
Organism: Homo sapiens

Effects on cell and tissue processes:
- the compound affects ATP metabolic process, in Liver, Cell Line (PMID 33460737)
- [the compound affects ATP metabolic process] which results in decreased abundance of Adenosine Triphosphate, in Liver, Cell Line (PMID 33460737)
- the compound affects cellular respiration, in Liver, Cell Line (PMID 33460737)

Compound: vidofludimus (MeSH C553728)
